NOS1AP (nitric oxide synthase 1 (neuronal) adaptor protein)
Signalling relations curated in SPIKE. Organism: Homo sapiens.

Interacts with: PTPRN [PMID 11043403]